UAMC00132
Homo sapiens, Comparative Toxicogenomics Database, MeSH C524159

UAMC00132 results in decreased activity of protein:
- DPP8 (PMID 17287297)

Interactions in context:
- UAMC00132 results in decreased activity of [DPP9 protein co-treated with DPP8 protein] (PMID 17287297)
- [UAMC00132 results in decreased activity of [DPP9 protein co-treated with DPP8 protein]] which results in decreased cleavage of alanylproline-4-nitroanilide (PMID 17287297)
- [UAMC00132 results in decreased activity of [DPP9 protein co-treated with DPP8 protein]] which results in decreased cleavage of glycylproline 4-nitroanilide (PMID 17287297)
